MNXR133491: reaction in the MetaNetX namespace

Reaction: L-lysine + L-alanyl-L-glutamate = L-Alanyl-D-glutamyl-L-lysyl-D-alanine
Not balanced or not checked.
Compounds:
- L-lysine (MNXM1364268; chebi:32551), C6H15N2O2, charge 1, SMILES [NH3+]CCCC[C@H]([NH3+])C(=O)[O-]
- L-alanyl-L-glutamate (MNXM4026; chebi:61396), C8H13N2O5, charge -1, SMILES C[C@H]([NH3+])C(=O)N[C@@H](CCC(=O)[O-])C(=O)[O-]
- L-Alanyl-D-glutamyl-L-lysyl-D-alanine (MNXM164864; sabiorkM:22903)

The same reaction in each source database:
- SABIO-RK 7808: L-Alanyl-D-glutamyl-L-lysyl-D-alanine = L-Lysine + L-Alanyl-L-glutamate
